# IL2RG(Cytokine Type 1 receptors)
Organism: Homo sapiens
Source: HPMR, subclass

Members (5):
1. CSF2RA, IL13RA1, IL13RA2, IL2RG, IL3RA